1-hexadecanoyl-sn-glycero-3-phosphocholine(out) + H(+)(out) = 1-hexadecanoyl-sn-glycero-3-phosphocholine(in) + H(+)(in)
Rhea reaction RHEA:74427

Left side:
- 1-hexadecanoyl-sn-glycero-3-phosphocholine (outside): CHEBI:72998; formula C24H50NO7P, charge 0; SMILES CCCCCCCCCCCCCCCC(=O)OC[C@@H](O)COP(=O)([O-])OCC[N+](C)(C)C
- H(+) [hydron] (outside): CHEBI:15378; formula H, charge 1; SMILES [H+]
Right side:
- 1-hexadecanoyl-sn-glycero-3-phosphocholine (inside): CHEBI:72998; formula C24H50NO7P, charge 0; SMILES CCCCCCCCCCCCCCCC(=O)OC[C@@H](O)COP(=O)([O-])OCC[N+](C)(C)C
- H(+) [hydron] (inside): CHEBI:15378; formula H, charge 1; SMILES [H+]
Reaction SMILES (left to right): CCCCCCCCCCCCCCCC(=O)OC[C@@H](O)COP(=O)([O-])OCC[N+](C)(C)C.[H+]>>CCCCCCCCCCCCCCCC(=O)OC[C@@H](O)COP(=O)([O-])OCC[N+](C)(C)C.[H+]
Status: approved, transport across a membrane, chemically balanced.
Specific form of: a 1-acyl-sn-glycero-3-phosphocholine(out) + H(+)(out) = a 1-acyl-sn-glycero-3-phosphocholine(in) + H(+)(in) (RHEA:74435)

Enzymes curated in Swiss-Prot (4 proteins, 4 organisms):
- Homo sapiens (Human): SPNS1, Protein spinster homolog 1 (Q9H2V7; experimental; PMID:36161949, PMID:37075117)
- Mus musculus (Mouse): Spns1, Protein spinster homolog 1 (Q8R0G7; experimental; PMID:36161949)
- Bos taurus (Bovine): SPNS1, Protein spinster homolog 1 (Q08DX7; by similarity)
- Rattus norvegicus (Rat): Spns1, Protein spinster homolog 1 (Q2YDU8; by similarity)

Literature: PMID:36161949
